Detailed Molecular Mechanisms Involved in Drug-Induced Non-Alcoholic Fatty Liver Disease and Non-Alcoholic Steatohepatitis: An Update
Detailed Molecular Mechanisms Involved in Drug-Induced Non-Alcoholic Fatty Liver Disease and Non-Alcoholic Steatohepatitis: An Update. Laura Giuseppina Di Pasqua, et al. Biomedicines. 2022 Jan;10(1):194. PMC8774221, F4

Schematic representation of glucocorticoid receptor β (GRβ) contribution in hepatic lipid deposition. GRβ overexpression induces both the inhibition of the PPARα-FGF21 signal pathway, decreasing β-oxidation of fatty acid, and at the same time is involved in inflammatory process establishment by the secretion of TNF-α and upregulation of iNOS protein expression. This condition leads to further lipid deposition and macrophage hepatic infiltration.
